Oxygen
Felis catus, Comparative Toxicogenomics Database, MeSH D010100

Oxygen deficiency results in decreased phosphorylation of protein:
- MYLK (PMID 18375742)
